a cis,cis-delta13,31-3-hydroxyC50:2-[acp] (cpd28398) in ModelSEED biochemistry

formula C64H120N3O10PR2S, charge 0; SMILES *[NH2+][C@@H](COP(=O)([O-])OCC(C)(C)[C@@H](O)C(=O)NCCC(=O)NCCSC(=O)C[C@H](O)CCCCCCCCC/C=C\CCCCCCCCCCCCCCCC/C=C\CCCCCCCCCCCCCCCCCC)C(*)=O

Synonyms: a cis,cis-delta 13,31-3-hydroxy C50:2-[acyl-carrier-protein]; a cis,cis-delta13,31-3-hydroxy C50:2-[acp]; cis-cis-D13-31-3-hydroxyC50-2-ACPs

MetaCyc cis-cis-D13-31-3-hydroxyC50-2-ACPs

Formed in:
- NADPH + H+ + a cis,cis-delta13,31-3-oxo-C50:2-[acp] <=> NADP + a cis,cis-delta13,31-3-hydroxyC50:2-[acp] (rxn26535, EC 1.1.1.100)
Consumed in:
- a cis,cis-delta13,31-3-hydroxyC50:2-[acp] <=> H2O + a trans-delta2-cis,cis-delta13,31-C50:3-[acp] (rxn26538)